PTPRU: innate immunity interactions
Curated in InnateDB. Organism: Homo sapiens.

- CTNNB1 physically interacts with PTPRU (physical interaction). anti tag coimmunoprecipitation, kidney cell line, PMID 16574648